Lactosyl ceramide (d18:1(4E))
=============================

SwissLipids class SLM:000000880.
Abbreviation: LacCer(d18:1(4E))
Synonyms: N-acyl-beta-D-galactosyl-(1->4)-beta-D-glucosyl-(1<->1)-sphing-4-enine
Parent class: Dihexosyl ceramide; Lactosylceramide
Formula: C31H56NO13R
SMILES: CCCCCCCCCCCCC\C=C\[C@@H](O)[C@H](CO[C@@H]1O[C@H](CO)[C@@H](O[C@@H]2O[C@H](CO)[C@H](O)[C@H](O)[C@H]2O)[C@H](O)[C@H]1O)NC([*])=O
ChEBI: CHEBI:17950
Lipid structures in the class: 86
PMIDs: 10092602, 10320813, 10405317, 10748143, 10838196, 10854427, 10854428, 11283017, 11384981, 12629211, 15847605, 16934889, 21057870, 21675735, 23801329, 30114188, 3140234, 8804427, 8830034, 9593693, 9822625, 9875239

Lactosyl ceramide (d18:1(4E)) + 3'-phosphoadenosine-5'-phosphosulfate => Sulfolactosyl ceramide (d18:1(4E)) + adenosine 3',5'-bisphosphate + H+ (RHEA:41737), catalysed by GAL3ST1 (Homo sapiens)
CMP-N-acetyl-beta-neuraminate + Lactosyl ceramide (d18:1(4E)) => H+ + Ganglioside GM3 (d18:1) + CMP(2-) (RHEA:18418), catalysed by ST3GAL5 (Homo sapiens), St3gal5 (Mus musculus)
UDP-alpha-D-galactose + Lactosyl ceramide (d18:1(4E)) => UDP + Ganglioside Gb3 (d18:1) + H+ (RHEA:11925), catalysed by A4GALT (Homo sapiens), A4galt (Rattus norvegicus)
UDP-N-acetyl-alpha-D-glucosamine + Lactosyl ceramide (d18:1(4E)) => UDP + N-acetyl-beta-D-glucosaminyl-(1->3)-beta-D-galactosyl-(1->4)-beta-D-glucosyl-(11)-ceramide + H+ (RHEA:13906), catalysed by B3gnt5 (Mus musculus), B3GNT5 (Homo sapiens)
Lactosyl ceramide (d18:1(4E)) + UDP-N-acetyl-alpha-D-galactosamine => UDP + Ganglioside GA2 (d18:1) + H+ (RHEA:47565), catalysed by B4galnt1 (Rattus norvegicus)
UDP-alpha-D-galactose + Glucosyl ceramide (d18:1(4E)) => UDP + H+ + Lactosyl ceramide (d18:1(4E)) (RHEA:31496), catalysed by B4galt5 (Mus musculus), B4galt6 (Rattus norvegicus), B4GALT6 (Homo sapiens), B4galt6 (Mus musculus)
Lactosyl ceramide (d18:1(4E)) + UDP-alpha-D-galactose => alpha-D-galactosyl-(1->3)-beta-D-galactosyl-(1->4)-beta-D-glucosyl-(11')-N-acylsphing-4-enine + H+ + UDP (RHEA:42001), catalysed by A3galt2 (Rattus norvegicus)
Ganglioside GM3 (d18:1) + H2O => Lactosyl ceramide (d18:1(4E)) + N-acetylneuraminate (RHEA:47901), catalysed by NEU3 (Homo sapiens), NEU4 (Homo sapiens)
Ganglioside Gb3 (d18:1) + H2O => D-galactose + Lactosyl ceramide (d18:1(4E)) (RHEA:21113), catalysed by GLA (Homo sapiens)
Proteins acting on it or on its members in Homo sapiens (Human): GAL3ST1 (Galactosylceramide sulfotransferase), ST3GAL5 (Lactosylceramide alpha-2,3-sialyltransferase), A4GALT (Lactosylceramide 4-alpha-galactosyltransferase), B3GNT5 (Lactosylceramide 1,3-N-acetyl-beta-D-glucosaminyltransferase), NEU3 (Sialidase-3), B4GALT6 (Beta-1,4-galactosyltransferase 6), GLA (Alpha-galactosidase A), NEU4 (Sialidase-4)
Proteins acting on it or on its members in Mus musculus (Mouse): St3gal5 (Lactosylceramide alpha-2,3-sialyltransferase), B3gnt5 (Lactosylceramide 1,3-N-acetyl-beta-D-glucosaminyltransferase), B4galt5 (Beta-1,4-galactosyltransferase 5), B4galt6 (Beta-1,4-galactosyltransferase 6)
Proteins acting on it or on its members in Rattus norvegicus (Rat): A4galt (Lactosylceramide 4-alpha-galactosyltransferase), B4galnt1 (Beta-1,4 N-acetylgalactosaminyltransferase 1), A3galt2 (Alpha-1,3-galactosyltransferase 2), B4galt6 (Beta-1,4-galactosyltransferase 6)